Automatic matches of the figure's words to Homo sapiens gene names (unchecked): TSC2, TSC1, RHEB, ETV2, FOXC2, FOXO1, HEY, RHO

Caption: Schematic model of transcription factor and signaling molecule interactions in endothelial cell functions. VEGF regulates endothelial cell functions through interaction and association with PI3K-Akt, mTOR, and Notch signaling. Foxo1-dependent (blue) and Foxo1-independent (red) pathways for endothelial cell elongation are shown. Pathway depends on environmental levels of VEGF
Paper: Morphology regulation in vascular endothelial cells. Kiyomi Tsuji-Tamura, et al. Inflamm Regen. 2018;38:25. PMC6130072, F2
Pathway figure: Transcription factor interactions in endothelial cell functions
